EC 3.1.3.62: multiple inositol-polyphosphate phosphatase

Reaction catalysed:
- 1D-myo-inositol hexakisphosphate + H2O = 1D-myo-inositol 1,2,4,5,6-pentakisphosphate + phosphate
- 1D-myo-inositol 1,2,4,5,6-pentakisphosphate + H2O = 1D-myo-inositol 1,2,5,6-tetrakisphosphate + phosphate
- 1D-myo-inositol 1,2,5,6-tetrakisphosphate + H2O = 1D-myo-inositol 1,2,6-trisphosphate + phosphate
- 1D-myo-inositol 1,2,6-trisphosphate + H2O = 1D-myo-inositol 1,2-bisphosphate + phosphate
- 1D-myo-inositol 1,2-bisphosphate + H2O = 1D-myo-inositol 2-phosphate + phosphate
Other names: MIPP; phytase
Comments:
- This ubiquitous enzyme degrades myo-inositol hexakisphosphate (phytate) to Ins(2,3)P2 and Ins(2)P.
- Activities have been characterized in the yeast Saccharomyces cerevisiae, the plant Lupinus albus and the bacteria Bacillus sp. and Raoultella terrigena.
- In mammal cells Ins(2,3)P2 and Ins(2)P are the major inositol phosphate compounds found.
- The mammal enzyme is also active on Ins(1,3,4,5,6)P5 that is dephosphorylated to Ins(1,4,5,6)P4 and Ins(1,4,5)P3, and on 2,3-bisphospho-D-glycerate (cf. EC 3.1.3.80).
- In addition, it acts on Ins(1,3,4,5)P4 to yield Ins(1,4,5)P3 in vitro (cf. EC 3.1.3.67).
- It does not hydrolyze phosphates from the 2-positions of inositol phosphates.
- In other organisms the degradation of phytate follows different routes. (cf. EC 3.1.3.8, EC 3.1.3.26, and EC 3.1.3.72).
Class: Hydrolases (EC 3.-.-.-) > Acting on ester bonds (EC 3.1.-.-) > Phosphoric monoester hydrolases (EC 3.1.3.-)
Rhea reactions: 1D-myo-inositol hexakisphosphate + H2O = 1D-myo-inositol 1,2,4,5,6-pentakisphosphate + phosphate (RHEA:16989); 1D-myo-inositol hexakisphosphate + H2O = 1D-myo-inositol 1,2,3,5,6-pentakisphosphate + phosphate (RHEA:20960); 1D-myo-inositol 1,2,3,5,6-pentakisphosphate + H2O = 1D-myo-inositol 1,2,3,6-tetrakisphosphate + phosphate (RHEA:77111); 1D-myo-inositol 1,2,4,5,6-pentakisphosphate + H2O = 1D-myo-inositol 1,2,5,6-tetrakisphosphate + phosphate (RHEA:77115); 1D-myo-inositol 1,2,5,6-tetrakisphosphate + H2O = 1D-myo-inositol 1,2,6-trisphosphate + phosphate (RHEA:77119); 1D-myo-inositol 1,2,3,6-tetrakisphosphate + H2O = 1D-myo-inositol 1,2,3-trisphosphate + phosphate (RHEA:77123); 1D-myo-inositol 1,2,3-trisphosphate + H2O = 1D-myo-inositol 2,3-bisphosphate + phosphate (RHEA:77127); 1D-myo-inositol 1,2,6-trisphosphate + H2O = 1D-myo-inositol 1,2-bisphosphate + phosphate (RHEA:77131); 1D-myo-inositol 1,2-bisphosphate + H2O = 1D-myo-inositol 2-phosphate + phosphate (RHEA:77135); 1D-myo-inositol 2,3-bisphosphate + H2O = 1D-myo-inositol 2-phosphate + phosphate (RHEA:77139); 1D-myo-inositol 1,3,4,5,6-pentakisphosphate + H2O = 1D-myo-inositol 1,4,5,6-tetrakisphosphate + phosphate (RHEA:77143); 1D-myo-inositol 1,4,5,6-tetrakisphosphate + H2O = 1D-myo-inositol 1,4,5-trisphosphate + phosphate (RHEA:77147)

Swiss-Prot proteins (7 in 7 organisms):
- Dictyostelium discoideum (Social amoeba): mipp1 (Q54ND5)
- Drosophila melanogaster (Fruit fly): Mipp1 (Q9VV72)
- Gallus gallus (Chicken): MINPP1 (F1NPQ2)
- Homo sapiens (Human): MINPP1 (Q9UNW1)
- Mus musculus (Mouse): Minpp1 (Q9Z2L6)
- Pongo abelii (Sumatran orangutan) (Pongo pygmaeus abelii): MINPP1 (Q5R890)
- Rattus norvegicus (Rat): Minpp1 (O35217)
